Possible Homo sapiens genes, matched automatically to the figure's text: IL25, IL33, TSLP, TGFB1

Caption: Shared immunopathologic mechanisms of the atopic march. Environmental factors (i.e., food, aeroallergens, infections) and the related tissue damage can stimulate the epithelium to release alarmins such as IL-33, IL-25 and TSLP. Alarmins, in turn, activate both ILC2 and DCs which drive naïve T cells toward a Th2 differentiation and production of IL-5, IL-4 and IL-13. IL-5 promotes eosinophils activation and degranulation, whereas IL-4 and IL-13 stimulate the release of eotaxin-3 by epithelial cells. Eotaxin-3 together with IL-5, ultimately lead to eosinophils recruitment, activation, and degranulation. IL-4/IL-13 also promote DC activation, M2 macrophage polarization, IgE class switching by activated B cells and consequently MC and basophils degranulation. Cytotoxic proteins released by granulocytes lead to tissue damage, barrier dysfunction and epithelial remodeling. Finally, IL-4/IL-13 stimulated release of TGFβ1, in synergy with eotaxin-3, promote fibroblast activation and differentiation into myofibroblast, ultimately leading to ECM deposition and smooth muscle cells reduced contractility. Dupilumab, by binding to IL-4Rα, can inhibit the activation of the JAK/STAT6 signaling pathway by IL-4 and IL-13, thus blocking the aforementioned downstream inflammatory processes. EO, eosinophils; DC, dendritic cells; M2, M2 macrophages; MC, mast cells; ILC2, innate lymphoid cell type 2; IL, interleukin; TLSP, thymic stromal lymphopoietin precursor; TH2, T helper 2; TGFβ1, transforming growth factor β1; ECM, extracellular matrix. Created with BioRender.com
Paper: Eosinophilic esophagitis in the “atopic march”: dupilumab as an “umbrella” strategy for multiple coexisting atopic diseases. Nicola Lutzu, et al. Front Med (Lausanne). 2024;11(NA). PMC11790572, F1
Pathway figure: Shared immunopathologic mechanisms of the atopic march
